Organism: Streptococcus thermophilus (strain CNRZ 1066)

Sub-pathway: D-alanine from L-alanine
Step 1 of 1: Alanine racemase, gene alr (str1726), UniProt Q5LY71, EC 5.1.1.1
  L-alanine = D-alanine [RHEA:20249]
  Cofactors: pyridoxal 5'-phosphate
  Function: Catalyzes the interconversion of L-alanine and D-alanine. May also act on other amino acids.
  Evidence for the pathway: by sequence model

Pathway: D-alanine biosynthesis (amino-acid biosynthesis) in Streptococcus thermophilus (strain CNRZ 1066).
